TNIP2 (TNFAIP3 interacting protein 2)
Signalling relations curated in SPIKE. Organism: Homo sapiens.

- Interacts with: NFKB1 [PMID 14743216, 15169888]; REL (Y2H) [PMID 14743216, 17145710]; RELA (Y2H) [PMID 14743216, 17145710]; MAP3K8 (Y2H) [PMID 14743216, 17145710]; TNFAIP3 [PMID 11389905, 15169888]; OTUD7B (Y2H) [PMID 18029035]; STK11 [PMID 12595760]; CROT [PMID 14743216]; IKBKG [PMID 14653779]; NFKB2 (Y2H) [PMID 14743216, 17145710]